Relations of Homo sapiens PTGES3 in Comparative Toxicogenomics Database, through Pathway Commons
Pathway Commons computed the links between genes from records about chemicals. Many just mean that two genes share a chemical or a treatment in the cited papers.

PTGES3 catalyses a step that precedes the step catalysed by IL1B [PMID 30204910].
PTGES3 changes the state of AHR; ATP5PF [PMID 15949477, 30204910]; BCL2 [PMID 17136320, 30204910]; BID [PMID 19464277, 23660334, 30204910]; CASP3 [PMID 19464277, 23660334, 26884717, 30204910]; IL2 [PMID 22429591, 30204910]; MMP2 [PMID 11929863, 17561096, 30204910]; PARP1 [PMID 24100277, 30204910]; PRNP [PMID 19697239, 30204910]; PTK2 [PMID 16124896, 17888894, 19464277, 22440610, 22710416, 23660334 and 2 more]; TP53 [PMID 17136320, 22886373, 30204910].
PTGES3 controls consumption of ethanol [PMID 30204910].
PTGES3 controls expression of CYP1A1 [PMID 30204910]; NQO1 [PMID 30204910].
PTGES3 controls production of reactive oxygen species [PMID 30204910].
PTGES3 has its expression controlled by NAT10 [PMID 35877022].
PTGES3 has its state changed by AQP7 [PMID 11972053, 32406909]; AQP9 [PMID 11972053, 19341753, 32406909]; AS3MT [PMID 28537708, 32406909]; ATOX1 [PMID 15359738, 32278528]; ATP7A [PMID 11350187, 14985339, 15359738, 15467011, 15923132, 21336677 and 5 more]; ATP7B [PMID 15359738, 16549536, 24368744, 24522273, 32278528]; CLDN3 [PMID 15359738, 23053666]; CLDN4 [PMID 15359738, 23053666]; CTSL [PMID 23968587, 32406909]; GSTO1 [PMID 16930657, 32406909]; MTHFR [PMID 15359738, 24583748]; OGA; PNP [PMID 12928150, 19248796, 32406909]; SCO1 [PMID 15359738, 21563821]; SCO2 [PMID 15359738, 21563821, 23345593]; SELENBP1 [PMID 15359738, 23720494]; SLC31A1 [PMID 15359738, 25594011, 32278528]; SLC31A2 [PMID 15359738, 24522273]; SLCO1B1 [PMID 16479312, 32406909]; SMIM1 [PMID 15359738, 23720494].
PTGES3 is affected by 2,3,7,8-tetrachlorodibenzodioxine [PMID 21998131]; 2-methylcholine [PMID 21179406]; Arsenic Trioxide [PMID 20458559]; Benzo[ghi]perylene [PMID 35182551]; Bisphenol B [PMID 34186270]; Copper [PMID 24690739]; FR900359 [PMID 37730182]; N-benzyloxycarbonyl-L-leucyl-L-leucyl-L-leucinal [PMID 19118525]; Silver [PMID 26014281]; acrylamide [PMID 32763439]; albendazole [PMID 16861626]; aristolochic acid A [PMID 33212167, 36863539]; arsenite(3-) [PMID 32406909]; beauvericin [PMID 32407736]; benzo[a]pyrene diol epoxide I [PMID 20382639]; bisphenol A [PMID 29275510, 35999755, 37567409]; bisphenol F [PMID 34186270]; chelerythrine [PMID 26124276]; chloropicrin [PMID 26352163]; cisplatin [PMID 27392435]; copper(II) sulfate [PMID 19549813]; cyclosporin A [PMID 20106945]; disulfiram [PMID 24690739]; enniatin [PMID 32407736]; enzyme inhibitor [PMID 23301498].
PTGES3 is affected by hexadecanoic acid [PMID 28073184]; hydrogen peroxide [PMID 21179406]; ivermectin [PMID 16861626, 32959892]; quercetin [PMID 21632981]; sodium arsenite [PMID 21925251, 33939924]; staurosporine [PMID 26124276]; uranium atom [PMID 15672453]; vorinostat [PMID 17593366, 20543569].
PTGES3 is in a complex with CAPRIN1; G3BP1; HSP90AA1 [PMID 16403413]; HSP90AB1.